# Mesembrinol
KEGG compound C09225

Properties:
* Formula: C17H25NO3
* Exact mass: 291.1834
* Mol weight: 291.3853

Classification:
* Phytochemical compounds > Alkaloids > Alkaloids derived from tyrosine > Isoquinoline alkaloids

Cross-references:
* CAS: 23544-42-5
* PubChem: 11416
* ChEBI: 6779
* KNApSAcK: C00001750
* 3DMET: B02781
* NIKKAJI: J358.979J
